Organism: Mycolicibacterium paratuberculosis (strain ATCC BAA-968 / K-10) (Mycobacterium paratuberculosis)

Member: Pyridoxal 5'-phosphate synthase subunit PdxS, gene pdxS (MAP_2710c), UniProt Q73WF0, EC 4.3.3.6
  aldehydo-D-ribose 5-phosphate + D-glyceraldehyde 3-phosphate + L-glutamine = pyridoxal 5'-phosphate + L-glutamate + phosphate + 3 H2O + H(+) [RHEA:31507]
  Evidence for the pathway: by sequence model
Member: Pyridoxal 5'-phosphate synthase subunit PdxT, gene pdxT (MAP_2708c), UniProt Q73WF2, EC 4.3.3.6, 3.5.1.2
  aldehydo-D-ribose 5-phosphate + D-glyceraldehyde 3-phosphate + L-glutamine = pyridoxal 5'-phosphate + L-glutamate + phosphate + 3 H2O + H(+) [RHEA:31507]
  L-glutamine + H2O = L-glutamate + NH4(+) [RHEA:15889]
  Function: Catalyzes the hydrolysis of glutamine to glutamate and ammonia as part of the biosynthesis of pyridoxal 5'-phosphate. The resulting ammonia molecule is channeled to the active site of PdxS.
  Evidence for the pathway: by similarity

Pathway: pyridoxal 5'-phosphate biosynthesis (cofactor biosynthesis) in Mycolicibacterium paratuberculosis (strain ATCC BAA-968 / K-10) (Mycobacterium paratuberculosis).
